Cofactor metabolism in Drosophila melanogaster (Fruit fly)

Class: Cofactor metabolism

Member: Carotenoid isomerooxygenase, gene ninaB, UniProt Q9VFS2, EC 1.13.11.65
  all-trans-zeaxanthin + O2 = (3R)-11-cis-3-hydroxyretinal + (3R)-all-trans-3-hydroxyretinal [RHEA:33931] PMID:10766819, PMID:19889630
  Cofactors: Fe(2+)
  Function: Catalyzes the oxidative cleavage at the 15,15'-double bond of carotenoids and the simultaneous all-trans to 11-cis isomerization of one cleavage product. Carotenoids like 11-cis retinal can promote visual pigment biogenesis in the dark. Essential for the biosynthesis of the 3-hydroxyretinal chromophore of rhodopsin from zeaxanthin and for proper photoreceptor development. Also essential for larval light perception.
